L-histidine biosynthesis

Organism: Arabidopsis thaliana
Source: AraCyc 15.0

Steps:
1. H+ + ATP + 5-phospho-α-D-ribose 1-diphosphate => 1-(5-phospho-β-D-ribosyl)-ATP + diphosphate (EC 2.4.2.17; ATPPHOSPHORIBOSYLTRANS-RXN)
   enzyme: ATP-phosphoribosyl  transferase, encoded by AtATP-PRT2 (AT1G09795.1); inhibited by L-histidine; Km 5-phospho-α-D-ribose 1-diphosphate 570 µM, ATP 510 µM; evidence: experimental, PMID 10712555. Note: Both isoforms are feedback inhibited by L-histidine, a feature also shown for microbial ATP-phosphoribosyl transferases. The Kis are 40 and 320 uM for AtATP-PRT1 and AtATP-PRT2, respectively.
   enzyme: ATP-phosphoribosyl transferase, encoded by AtATP-PRT1 (AT1G58080.1); inhibited by L-histidine; Km 5-phospho-α-D-ribose 1-diphosphate 130 µM, ATP 600 µM; evidence: experimental, PMID 10712555. Note: Both Arabidopsis isoforms are feedback inhibited by L-histidine, a feature also shown for microbial ATP-phosphoribosyl transferases. The Kis are 40 and 320 uM for AtATP-PRT1 and AtATP-PRT2, respectively.
2. 1-(5-phospho-β-D-ribosyl)-ATP + H2O => 1-(5-phospho-β-D-ribosyl)-AMP + diphosphate + 2 H+ (EC 3.6.1.31; HISTPRATPHYD-RXN)
   enzyme: phosphoribosyl-ATP pyrophosphohydrolase, encoded by AT1G31860.1; evidence: experimental, PMID 9733547
3. 1-(5-phospho-β-D-ribosyl)-AMP + H2O => 1-(5-phospho-β-D-ribosyl)-5-[(5-phosphoribosylamino)methylideneamino]imidazole-4-carboxamide (EC 3.5.4.19; HISTCYCLOHYD-RXN)
   enzyme: phosphoribosyl-AMP cyclohydrolase, encoded by AT1G31860.1; evidence: experimental, PMID 9733547
4. 1-(5-phospho-β-D-ribosyl)-5-[(5-phosphoribosylamino)methylideneamino]imidazole-4-carboxamide => phosphoribulosylformimino-AICAR-phosphate (EC 5.3.1.16; PRIBFAICARPISOM-RXN)
   enzyme: phosphoribosyl-formimino-5-aminoimidazole-4-carboxamide ribonucleotide isomerase, encoded by AT2G36230.1; evidence: experimental, PMID 9747713
5. phosphoribulosylformimino-AICAR-phosphate + L-glutamine => H+ + L-glutamate + D-erythro-imidazole-glycerol-phosphate + 5-amino-1-(5-phospho-D-ribosyl)imidazole-4-carboxamide (EC 4.3.2; GLUTAMIDOTRANS-RXN)
   enzyme: imidazoleglycerolphosphate synthase, encoded by AT4G26900.1; evidence: experimental, PMID 9654139
6. D-erythro-imidazole-glycerol-phosphate => imidazole acetol-phosphate + H2O (EC 4.2.1.19; IMIDPHOSDEHYD-RXN)
   enzyme: imidazoleglycerol-phosphate dehydratase, encoded by HISN5B (AT4G14910.2); evidence: author statement, computational, PMID 17434988
   enzyme: imidazoleglycerolphosphate dehydratase, encoded by HISN5A (AT3G22425.2); activated by Mn2+, 2-mercaptoethanol; Km D-erythro-imidazole-glycerol-phosphate 170 µM; evidence: experimental, PMID 7480319, 8066131. Note: A recombinant Arabidopsis imidazoleglycerolphosphate dehydrogenase was expressed in insect cells and partially purified. Characterization of the recombinant enzyme indicated it requires Mn2+ for maximum activity. 2-mercaptoethanol is also required yet its role is not clear. The primary protein sequence does not contain any cysteine residue.
7. imidazole acetol-phosphate + L-glutamate => L-histidinol-phosphate + 2-oxoglutarate (EC 2.6.1.9; HISTAMINOTRANS-RXN)
   enzyme: histidinol-phosphate transaminase, encoded by HISN6B (AT1G71920.2); evidence: author statement, computational, PMID 17434988
   enzyme: histidinol-phosphate transaminase, encoded by HISN6A (AT5G10330.1); evidence: computational, experimental, PMID 16815950
8. L-histidinol-phosphate + H2O => histidinol + phosphate (EC 3.1.3.15; HISTIDPHOS-RXN)
   enzyme: histidinol-phosphatase, encoded by AT4G39120.2; evidence: computational
   enzyme: histidinol-phosphate phosphatase, encoded by HISN7 (AT4G39120.1); located in chloroplast; evidence: experimental, PMID 20023146
9. histidinol + NAD+ <=> H+ + histidinal + NADH (EC 1.1.1.23; HISTOLDEHYD-RXN)
   enzyme: histidinol dehydrogenase, encoded by HISN8 (AT5G63890.2); evidence: author statement, PMID 10358052
   enzyme: Histidinol dehydrogenase, encoded by AT5G52490.1; evidence: computational
10. histidinal + NAD+ + H2O => 2 H+ + L-histidine + NADH (EC 1.1.1.23; HISTALDEHYD-RXN)
   enzyme: Histidinal dehydrogenase, encoded by AT5G52490.1; evidence: computational
   enzyme: histidinol dehydrogenase, encoded by HISN8 (AT5G63890.2); evidence: author statement, PMID 10358052

Genes (12): ATP-PRT2, ATP-PRT1, AT-IE, APG10, AT-HF, HISN5B, IGPD, HISN6B, HPA1, IMPL2, HDH, AT5G52490

Identifier: HISTSYN-PWY
Pathway class: L-histidine Biosynthesis
Linked pathways: 5-phospho-α-D-ribose 1-diphosphate -> PRPP biosynthesis I
Evidence: experimental
References: PMID 16547652

Summary:
The pathway in plants is essentially the same as those operating in microorganisms. There are a few noteworthy differences between the plant enzymes and the microbial enzymes: 1) the second and the third step are catalyzed by a bifunctional enzyme in plants; 2) the fifth step, conversion of BBM III to IGP and AICAR, requires two catalytic functions, including a transfer of an amide from glutamine followed by a cyclization reaction. In prokaryotes, these two catalytic activities are encoded by two genes whose proteins form a complex. In yeast and plants, this conversion is catalyzed by a bifunctional enzyme; 3) like the yeast enzyme but unlike the E. coli enzyme, the plant imidazoleglycerolphosphate dehydrogenase is a monofunctional enzyme lacking the histidinol phosphatase activity. In all organisms operating the pathway, the enzyme catalyzing the first step is feedback-inhibited by L-his. In plants, the entire pathway is located inside the chloroplast. Plant histidine biosynthesis has been recently reviewed in [PMID 16547652].

The overall level of histidine present in Arabidopsis plants seems to be controlled by the activity of the first enzyme in the pathway because overexpression of either AtATP-PRT1 or AtATP-PRT2 increases the total free histidine content measured in the rosette leaves of Arabidopsis plants. Meanwhile, overexpression of seven downstream genes in the pathway fails to increase the histidine levels [PMID 19486323].
